Organism: Xanthomonas campestris pv. campestris (strain 8004)

Sub-pathway: (R)-lactate from methylglyoxal
Step 2 of 2: Hydroxyacylglutathione hydrolase, gene gloB (XC_3258), UniProt Q4URM1, EC 3.1.2.6
  an S-(2-hydroxyacyl)glutathione + H2O = a 2-hydroxy carboxylate + glutathione + H(+) [RHEA:21864]
  Cofactors: Zn(2+)
  Evidence for the pathway: by sequence model

Pathway: methylglyoxal degradation (secondary metabolite metabolism) in Xanthomonas campestris pv. campestris (strain 8004).
